Left side:
- (3R)-hydroxy-(5Z)-hexadecenoyl-CoA [(3R,5Z)-hydroxyhexadec-5-enoyl-CoA(4−)]: CHEBI:235456; formula C37H60N7O18P3S, charge -4; SMILES CCCCCCCCCC/C=C\C[C@@H](O)CC(=O)SCCNC(=O)CCNC(=O)[C@H](O)C(C)(C)COP(=O)([O-])OP(=O)([O-])OC[C@H]1O[C@@H](n2cnc3c(N)ncnc32)[C@H](O)[C@@H]1OP(=O)([O-])[O-]
- NAD(+) [NAD(1−)]: CHEBI:57540; formula C21H26N7O14P2, charge -1; SMILES NC(=O)c1ccc[n+]([C@@H]2O[C@H](COP(=O)([O-])OP(=O)([O-])OC[C@H]3O[C@@H](n4cnc5c(N)ncnc54)[C@H](O)[C@@H]3O)[C@@H](O)[C@H]2O)c1
Right side:
- 3-oxo-(5Z)-hexadecenoyl-CoA [3-oxo-(5Z)-hexadec-5-enoyl-CoA(4−)]: CHEBI:232912; formula C37H58N7O18P3S, charge -4; SMILES CCCCCCCCCC/C=C\CC(=O)CC(=O)SCCNC(=O)CCNC(=O)[C@H](O)C(C)(C)COP(=O)([O-])OP(=O)([O-])OC[C@H]1O[C@@H](n2cnc3c(N)ncnc32)[C@H](O)[C@@H]1OP(=O)([O-])[O-]
- NADH [NADH(2−)]: CHEBI:57945; formula C21H27N7O14P2, charge -2; SMILES NC(=O)C1=CN([C@@H]2O[C@H](COP(=O)([O-])OP(=O)([O-])OC[C@H]3O[C@@H](n4cnc5c(N)ncnc54)[C@H](O)[C@@H]3O)[C@@H](O)[C@H]2O)C=CC1
- H(+) [hydron]: CHEBI:15378; formula H, charge 1; SMILES [H+]
Reaction SMILES (left to right): CCCCCCCCCC/C=C\C[C@@H](O)CC(=O)SCCNC(=O)CCNC(=O)[C@H](O)C(C)(C)COP(=O)([O-])OP(=O)([O-])OC[C@H]1O[C@@H](N2C=NC3=C2N=CN=C3N)[C@H](O)[C@@H]1OP(=O)([O-])[O-].NC(=O)C1=CC=C[N+]([C@@H]2O[C@H](COP(=O)([O-])OP(=O)([O-])OC[C@H]3O[C@@H](N4C=NC5=C4N=CN=C5N)[C@H](O)[C@@H]3O)[C@@H](O)[C@H]2O)=C1>>CCCCCCCCCC/C=C\CC(=O)CC(=O)SCCNC(=O)CCNC(=O)[C@H](O)C(C)(C)COP(=O)([O-])OP(=O)([O-])OC[C@H]1O[C@@H](N2C=NC3=C2N=CN=C3N)[C@H](O)[C@@H]1OP(=O)([O-])[O-].NC(=O)C1=CN([C@@H]2O[C@H](COP(=O)([O-])OP(=O)([O-])OC[C@H]3O[C@@H](N4C=NC5=C4N=CN=C5N)[C@H](O)[C@@H]3O)[C@@H](O)[C@H]2O)C=CC1.[H+]
Status: preliminary, chemically balanced.

Enzymes curated in Swiss-Prot (3 proteins, 3 organisms):
- Homo sapiens (Human): HSD17B4, Peroxisomal multifunctional enzyme type 2 (P51659; physiological direction left-to-right; curator inference; PMID:15060085)
- Mus musculus (Mouse): Hsd17b4, Peroxisomal multifunctional enzyme type 2 (P51660; physiological direction left-to-right; by similarity)
- Rattus norvegicus (Rat): Hsd17b4, Peroxisomal multifunctional enzyme type 2 (P97852; physiological direction left-to-right; by similarity)

Literature: PMID:35951481

These participants make up RHEA:86207: (3R)-hydroxy-(5Z)-hexadecenoyl-CoA + NAD(+) = 3-oxo-(5Z)-hexadecenoyl-CoA + NADH + H(+)
Comment: Inferred from experimental evidence in parent RHEA:78935.
Specific form of: a long-chain (3R)-hydroxyacyl-CoA + NAD(+) = a long-chain 3-oxo-fatty acyl-CoA + NADH + H(+) (RHEA:78935)
